CTSA: pathway-derived functional interactions
Reactome functional interaction network. Organism: Homo sapiens.

CTSA acts on [catalysis] PSAP.
CTSA is functionally linked, without direction, to [same complex] GLB1, NEU1, NEU4.